PathWhiz transport with no transporter recorded (Homo sapiens)

P2X7 receptor signalling complex: Brain, Extracellular Space => Brain, Cytoplasm (Active)
L-Glutamic acid: Neuron, Cytoplasm => Neuron, Extracellular Space
L-Serine: Cytosol => Mitochondrion
Glycine: Cytosol => Mitochondrion
Glucose 6-phosphate: Endoplasmic Reticulum <= Cytosol
Endonuclease G, mitochondrial: Mitochondrion => Cytoplasm (Active)
Endonuclease G, mitochondrial: Cytoplasm => Nucleus
Ribosomal protein S6 kinase alpha-1: Cytoplasm => Nucleus
STAT5A homodimer complex: Cytoplasm => Nucleus
STAT5B homodimer complex: Cytoplasm => Nucleus
Calcium: Endoplasmic Reticulum => Cytoplasm
an L-1-Phosphatidylethanolamine: Endoplasmic Reticulum Membrane => Mitochondrial Outer Membrane
1,2-Diacyl-sn-glycerol 3-phosphate: Mitochondrial Outer Membrane => Mitochondrial Inner Membrane (Diffusion)
1-Acyl-sn-glycerol 3-phosphate : Mitochondrial membrane => Endoplasmic Reticulum Membrane (Diffusion)
1-Acyl-sn-glycerol 3-phosphate : Mitochondrial Outer Membrane => Endoplasmic Reticulum Membrane (Diffusion)
an L-1-Phosphatidylethanolamine: Mitochondrial Inner Membrane => Mitochondrial Outer Membrane (Diffusion)
an L-1-Phosphatidylethanolamine: Mitochondrial Inner Membrane <= Mitochondrial Outer Membrane
Phosphatidylcholine: Endoplasmic Reticulum Membrane <= Mitochondrial Outer Membrane (Diffusion)
Phosphatidylcholine: Endoplasmic Reticulum Membrane => Mitochondrial Outer Membrane (Diffusion)
Phosphatidylcholine: Endoplasmic Reticulum Membrane <=> Mitochondrial Outer Membrane (Diffusion)
an L-1-Phosphatidylethanolamine: Endoplasmic Reticulum Membrane <=> Mitochondrial Outer Membrane (Diffusion)
an L-1-Phosphatidylethanolamine: Endoplasmic Reticulum Membrane => Mitochondrial Outer Membrane (Diffusion)
an L-1-Phosphatidylethanolamine: Mitochondrial Inner Membrane <=> Mitochondrial Outer Membrane (Diffusion)
an L-1-Phosphatidylethanolamine: Mitochondrial Outer Membrane => Mitochondrial Inner Membrane (Diffusion)
[Complement C5b:Complement component C6:Complement component C7]: Extracellular Space => Cell Membrane
Thyroxine: Cytosol <=> Extracellular Space (Diffusion)
Thyroxine: Endocytic Vesicle => Cytosol
Mitogen-activated protein kinase 8 without Magnesium: Cytoplasm => Nucleus
Thyroxine: Cytosol => Exocytic Vesicle
Thyroxine: Exocytic Vesicle => Extracellular Space
Liothyronine: Exocytic Vesicle => Extracellular Space
Heme: Mitochondrion => Cytosol
Protoporphyrin IX: Mitochondrial Inner Membrane <= Mitochondrial Matrix
LysoPA(16:0/0:0): Mitochondrial Outer Membrane => Endoplasmic Reticulum Membrane
Nuclear factor NF-kappa-B p105 subunit: Cytoplasm => Nucleus
NFKBIA, NFKB1, RELA complex: Cytoplasm => Nucleus
an L-1-Phosphatidylserine: Endoplasmic Reticulum Membrane => Mitochondrial Inner Membrane
an L-1-Phosphatidylserine: Endoplasmic Reticulum Membrane <=> Mitochondrial Inner Membrane
an L-1-Phosphatidylethanolamine: Endoplasmic Reticulum Membrane <=> Mitochondrial Inner Membrane
Liothyronine: Endocytic Vesicle => Cytosol
Liothyronine: Cytosol => Exocytic Vesicle
Mitogen-activated protein kinase 14: Cytoplasm => Nucleus
Thyroglobulin with L-Tyrosine: Endocytic Vesicle <= Exocytic Vesicle
Thyroglobulin with L-Tyrosine: Endocytic Vesicle <= Cytosol
Mitogen-activated protein kinase 8: Cytoplasm => Nucleus
Thyroglobulin with L-Tyrosine: Exocytic Vesicle <= Nucleus
Thyroglobulin with L-Tyrosine: Cytosol <= Exocytic Vesicle
Thyroglobulin with L-Tyrosine: Endocytic Vesicle => Cytosol
Thyroglobulin with L-Tyrosine: Endocytic Vesicle <=> Cytosol
[Prothrombin]-Methylmalonic acid: Endoplasmic Reticulum => Cytosol
[Prothrombin]-Methylmalonic acid: Endoplasmic Reticulum => Extracellular Space
Epinephrine: Adrenal Medulla, Cytosol => Blood Vessel
Epinephrine: Adrenal Medulla, Cytosol <= Blood Vessel
Epinephrine: Blood Vessel <= Nervous System
Epinephrine: Blood Vessel <=> Nervous System
11b-Hydroxyandrost-4-ene-3,17-dione: Mitochondrial Inner Membrane => Endoplasmic Reticulum Membrane
Signal transducer and activator of transcription 3: Cytoplasm => Nucleus
PA(16:0/16:0): Mitochondrial Outer Membrane => Mitochondrial Inner Membrane
PE(16:0/16:0): Mitochondrial Inner Membrane => Mitochondrial membrane
PE(16:0/16:0): Endoplasmic Reticulum Membrane => Mitochondrial membrane
PC(16:0/16:0): Endoplasmic Reticulum Membrane <=> Mitochondrial membrane
PS(16:0/16:0): Endoplasmic Reticulum Membrane => Mitochondrial Inner Membrane
PE(16:0/16:0): Endoplasmic Reticulum Membrane <=> Mitochondrial Inner Membrane
DNA fragmentation factor subunit beta: Cytoplasm => Nucleus
STAT5A homodimer complex: cell => Nucleus
L-Glutamine: Extracellular Space => Cytoplasm
Bile Acid : Blood Vessel => Brain, Extracellular Space (Diffusion)
Fibroblast growth factor 19: Blood Vessel => Brain, Extracellular Space (Diffusion)
Fibroblast growth factor 19: Blood Vessel <=> Brain, Extracellular Space (Active)
[Period circadian protein homolog 1:Cryptochrome-1]: Cytoplasm => Nucleus
NFKB1, RELA Complex: Cytoplasm => Nucleus
NF-kappa-B inhibitor alpha: Nucleus <=> Cytoplasm
NFKBIA, NFKB1, RELA complex: Nucleus => Cytoplasm
Insulin: Cytoplasm => Extracellular Space
Glucagon: Cytoplasm => Extracellular Space
Somatostatin: Cytoplasm => Extracellular Space
Deoxycorticosterone: Endoplasmic Reticulum => Mitochondrion
Pregnenolone: Mitochondrion <= Endoplasmic Reticulum
Hydrogen carbonate: Stomach, Parietal Cell, Cytoplasm => Blood Vessel
Angiotensin-converting enzyme: Lung, Epithelial Cell => Blood Vessel
γ-Aminobutyric acid: Brain, Cytoplasm => Brain, Extracellular Space
Captopril: Blood Vessel => Kidney
Ganglioside GM1 (18:1/20:0): Golgi Apparatus Membrane => Lysosome (Active)
Ganglioside GM2 (d18:1/24:0): Golgi Apparatus Membrane => Lysosome (Active)
β-D-Glucose 6-phosphate: Liver, Hepatocyte, Cytosol => Cytoplasm
SCAP/SREBF: Endoplasmic Reticulum Membrane => Golgi Apparatus Membrane
Sterol regulatory element-binding protein 1: Golgi Apparatus Membrane => Cytoplasm
Low-density lipoprotein receptor: Nucleoplasm => Cell Membrane